Relations of Homo sapiens ADCY10 in Comparative Toxicogenomics Database, through Pathway Commons
Gene-to-gene relations here were derived automatically, often by joining two papers through a shared chemical. They need not mean that one gene acts on the other.

ADCY10 is affected by Aflatoxin B2 alpha [PMID 30157460]; CGP 52608 [PMID 28238834]; N(alpha)-methyl-L-tryptophan [PMID 31054353]; aflatoxin B1 [PMID 27153756, 31555880]; aristolochic acid A [PMID 33212167]; atrazine [PMID 22378314]; benzo[a]pyrene [PMID 22228805, 22316170, 27901495]; ethylparaben [PMID 37690743]; formaldehyde [PMID 27905399]; methapyrilene [PMID 30467583, 31555880]; sodium arsenite [PMID 28589171].
ADCY10 is in a complex with RORA.